ycgS->ycgQ operon
Bacillus subtilis 168, SubtiWiki

Genes in order:
1. ycgS (BSU_03260): unknown
2. ycgR (BSU_03250): unknown
3. ycgQ (BSU_03240): unknown
